D-myo-inositol (1,4,5)-trisphosphate biosynthesis

Organism: Homo sapiens
Source: HumanCyc (Pathway Commons 12) PWY-6351

General Background myo-Inositol-containing phospholipids play an important role in the control of cellular functions within eukaryotic cells, being part of the intracellular signal transductions pathways from various regulators, including hormones, neurotransmitters, growth factors, and serum (PMID 164246). When these regulators interact with their receptors in cell membranes, they induce the hydrolysis of certain phosphoinositides to produce second messenger molecules. A particularly important reaction is the cleavage of 1-phosphatidyl-1D-myo-inositol 4,5-bisphosphate, which produces two secondary messengers. One of the cleavage products, D-myo-inositol (1,4,5)-trisphosphate, mobilizes Ca2+ ions from intracellular vesicular stores (PMID 6605482, 6146314) while the other product, 1,2-diacyl-sn-glycerol, activates protein kinase C (PMID 438153, 6232463), resulting in a variety of biochemical and pharmacological responses. The second messengers derived from inositol phospholipids are crucial for initiation of cellular activation, proliferation, differentiation and apoptosis. Variability in the sensitivity of individual receptors to D-myo-inositol (1,4,5)-trisphosphate is a key factor that determines whether transient fluxes of Ca2+ release are destined to remain a localized phenomenon, or instead are recruited to produce calcium waves that sweep across the cell. About This Pathway Phosphatidylinositol is synthesized from CDP-diacylglycerol and myo-inositol by phosphatidylinositol synthase. This compound can be phosphorylated by several kinases. In this pathway, it is converted by phosphatidylinositol 4-kinase enzymes to phosphatidylinositol 4-phosphate, which is phosphorylated again by phosphatidylinositol-4-phosphate 5-kinases to form phosphatidylinositol 4,5-bisphosphate. Even though it has been shown that phosphatidylinositol 4,5-bisphosphate is also synthesized from phosphatidylinositol 5-phosphate (PMID 9367159), it is generally accepted that the majority of the phosphatidylinositol 4,5-bisphosphate comes from phosphatidylinositol 4-phosphate phosphorylation (PMID 12897244). The last step in this pathway, which is the most important, is catalyzed by phospholipase C enzymes. These enzymes, acting in response to receptor activation, cleave phosphatidylinositol-4,5-bisphosphate to 1,2-diacylglycerol (DAG) and D-myo-inositol (1,4,5)-trisphosphate (IP3). The enzymes of this signal transduction pathway have many isoforms (not all of which are presented here) that are expressed in different tissues and under different circumstances. The presence of so many isoforms enables the transducton of multiple signals without interference in complex networks of signaling cascades that are not yet well understood (PMID 18341203). For example, humans have at least four isoforms of phosphatidylinositol 4-kinase, four isoforms of phosphatidylinositol-4-phosphate 5-kinase, and eleven isoforms of phospholipase C enzymes that belong to at least six distinct classes (PMID 11395409, 12117804, 17895620).
References, PMID: 6605482

Steps in order:

Reaction 1: a CDP-diacylglycerol + myo-inositol → an L-1-phosphatidyl-inositol + CMP + H+
Reaction: a CDP-diacylglycerol + myo-inositol => H+ + CMP + an L-1-phosphatidyl-inositol
Location: cytosol
Catalyst: CDP-diacylglycerol--inositol 3-phosphatidyltransferase (CDIPT) [Golgi membrane]; inhibited by Zn2+; inhibited by diphosphate; inhibited by phosphate; inhibited by Ca2+; activated by Mn2+; activated by Mg2+ (EC 2.7.8.11)
Where:
  a CDP-diacylglycerol = CDP-diacylglycerol
  an L-1-phosphatidyl-inositol = 1-phosphatidyl-1D-myo-inositol
References, PMID: 8110188, 9407135
Next: step 2

Reaction 2: an L-1-phosphatidyl-inositol + ATP → a 1-phosphatidyl-1D-myo-inositol 4-phosphate + ADP + H+
Reaction: ATP + an L-1-phosphatidyl-inositol => a 1-phosphatidyl-1D-myo-inositol 4-phosphate + ADP + H+
Location: cytosol
Catalyst: phosphatidylinositol 4-kinase type-2 beta (PI4K2B) [plasma membrane] | phosphatidylinositol 4-kinase, catalytic, alpha polypeptide isoform 1 [Golgi-associated vesicle] | phosphatidylinositol 4-kinase beta (PI4KB); inhibited by wortmanin | phosphatidylinositol 4 kinase alpha (PI4KA) | phosphatidylinositol 4-kinase type 2-alpha (PI4K2A); inhibited by adenosine (EC 2.7.1.67)
Where:
  a 1-phosphatidyl-1D-myo-inositol 4-phosphate = 1-phosphatidyl-1D-myo-inositol 4-phosphate
  wortmanin = wortmannin
References, PMID: 12324459, 9148941, 11279162
Next: step 3

Reaction 3: a 1-phosphatidyl-1D-myo-inositol 4-phosphate + ATP → a 1-phosphatidyl-1D-myo-inositol 4,5-bisphosphate + ADP + H+
Reaction: ATP + a 1-phosphatidyl-1D-myo-inositol 4-phosphate => ADP + H+ + a 1-phosphatidyl-1D-myo-inositol 4,5-bisphosphate
Location: cytosol
Catalyst: Phosphatidylinositol-4-phosphate 5-kinase-like protein 1 (PIP5KL1) | phosphatidylinositol 4-kinase, catalytic, alpha polypeptide isoform 1 [Golgi-associated vesicle] | phosphatidylinositol 4 phosphate 5 kinase | Phosphatidylinositol-5-phosphate 4-kinase type-2 beta (PIP4K2B) [cytoplasm] | phosphatidylinositol-4-phosphate 5-kinase, type 1 beta (PIP5K1B); activated by a 2,3,4-saturated L-phosphatidate | phosphatidylinositol-4-phosphate 5-kinase, type 1 gamma (PIP5K1C); activated by a 2,3,4-saturated L-phosphatidate | phosphatidylinositol-4-phosphate 5-kinase type 1 alpha (PIP5K1A); activated by a 1,2-diacyl-sn-glycerol-3-phosphate; activated by heparin; activated by spermine (EC 2.7.1.68)
Where:
  a 1-phosphatidyl-1D-myo-inositol 4,5-bisphosphate = 1-phosphatidyl-1D-myo-inositol 4,5-bisphosphate
  a 1,2-diacyl-sn-glycerol-3-phosphate = phosphatidic acid
References, PMID: 9535851, 2170402
Next: step 5

Reaction 4: a 1-phosphatidyl-1D-myo-inositol 5-phosphate + ATP → a 1-phosphatidyl-1D-myo-inositol 4,5-bisphosphate + ADP + H+
Reaction: a 1-phosphatidyl-1D-myo-inositol 5-phosphate + ATP => ADP + H+ + a 1-phosphatidyl-1D-myo-inositol 4,5-bisphosphate
Location: cytosol
Catalyst: Phosphatidylinositol-5-phosphate 4-kinase type-2 gamma (PIP4K2C) | PIP4K (PIP4K2A) [membrane]; inhibited by heparin (EC 2.7.1.149)
Where:
  a 1-phosphatidyl-1D-myo-inositol 5-phosphate = 1-phosphatidyl-1D-myo-inositol 5-phosphate
References, PMID: 9367159, 2538472
Next: step 5

Reaction 5: a 1-phosphatidyl-1D-myo-inositol 4,5-bisphosphate + H2O → a 1,2-diacylglycerol + D-myo-inositol (1,4,5)-trisphosphate + H+
Reaction: H2O + a 1-phosphatidyl-1D-myo-inositol 4,5-bisphosphate => a 1,2-diacylglycerol + H+ + D-myo-inositol (1,4,5)-trisphosphate
Location: cytosol
Catalyst: phospholipase Cgamma2 (PLCG2); activated by Ca2+ | PLC-L3 (PLCH1) | 1-phosphatidylinositol-4,5-bisphosphate phosphodiesterase delta-3 (PLCD3) | phospholipase C epsilon1 (PLCE1) | phospholipase Cbeta2 (PLCB2); activated by Ca2+ | 1-phosphatidylinositol-4,5-bisphosphate phosphodiesterase beta-4 (PLCB4) | phospholipase Cdelta1 (PLCD1); activated by Ca2+ | 1-phosphatidylinositol 4,5-bisphosphate phosphodiesterase beta | PLC-II (PLCG1) | hPLCD4 | PLC-L4 (PLCH2) | 1-phosphatidylinositol-4,5-bisphosphate phosphodiesterase zeta-1 (PLCZ1) | PLC-I (PLCB1) | 1-phosphatidylinositol-4,5-bisphosphate phosphodiesterase beta-3 (PLCB3) [membrane] (EC 3.1.4.11)
Where:
  a 1,2-diacylglycerol = 1,2-diacyl-sn-glycerol
References, PMID: 12181444, 12359094, 11022047, 1644792, 9588182

Genes (28): 1-phosphatidylinositol 4,5-bisphosphate phosphodiesterase beta, CDIPT, PI4K2A, PI4K2B, PI4KA, PI4KB, PIP4K2A, PIP4K2B, PIP4K2C, PIP5K1A, PIP5K1B, PIP5K1C, PIP5KL1, PLCB1, PLCB2, PLCB3, PLCB4, PLCD1, PLCD3, PLCD4, PLCE1, PLCG1, PLCG2, PLCH1, PLCH2, PLCZ1, phosphatidylinositol 4 phosphate 5 kinase, phosphatidylinositol 4-kinase, catalytic, alpha polypeptide isoform 1